Reactions and enzymes of one metabolic pathway
1. L-lysine = cadaverine + CO2
   enzyme: ornithine decarboxylase (EC 4.1.1.17) [Homo sapiens ODC1; Mus musculus Odc1; Saccharomyces cerevisiae S288C SPE1; Escherichia coli K-12 speC, speF]; lysine decarboxylase (EC 4.1.1.18) [Escherichia coli K-12 ldcC, cadA]; arginine decarboxylase (EC 4.1.1.19) [Escherichia coli K-12 adiA, speA; Arabidopsis thaliana ADC1, ADC2; Bacillus subtilis subsp. subtilis str. 168 speA]; adenosylmethionine decarboxylase (EC 4.1.1.50) [Homo sapiens AMD1; Mus musculus Amd1, Amd2; Saccharomyces cerevisiae S288C SPE2; Escherichia coli K-12 speD; Arabidopsis thaliana SAMDC1, SAMDC2, SAMDC3, SAMDC4; Bacillus subtilis subsp. subtilis str. 168 speH]; diaminobutyrate decarboxylase (EC 4.1.1.86); lysine/ornithine carboxy-lyase (EC 4.1.1.B12)
   note: natural substrates
   ids: KEGG R00462; MetaCyc LYSDECARBOX-RXN; SABIO-RK 899; BRENDA BR6435
2. S-adenosyl-3-methylthio-1-propylamine + 1,5-diaminopentane = 5'-methylthioadenosine + N-(3-aminopropyl)-1,5-diaminopentane
   enzyme:  (EC 2.5.1); N1-aminopropylagmatine synthase (EC 2.5.1.104); spermidine synthase (EC 2.5.1.16) [Homo sapiens SRM; Mus musculus Srm; Saccharomyces cerevisiae S288C SPE3; Escherichia coli K-12 speE; Arabidopsis thaliana SPDSYN1, SPDSYN2; Bacillus subtilis subsp. subtilis str. 168 speE]
   note: natural substrates
   ids: KEGG R08359; MetaCyc RXN0-5217; SABIO-RK 14104; BRENDA BS356253
Gene names in square brackets are Swiss-Prot proteins with that EC number.

Pathway: aminopropylcadaverine biosynthesis (MetaCyc pathway; reactions matched in BKMS-react)